MNXR167125: reaction in the MetaNetX namespace

Reaction: (9Z)-octadecenoyl-CoA + 1-hexadecanoyl-sn-glycero-3-phosphoethanolamine = CoA + 1-hexadecanoyl-2-(9Z-octadecenoyl)-sn-glycero-3-phosphoethanolamine
Mass and charge balanced.
Compounds:
- (9Z)-octadecenoyl-CoA (MNXM1364155; chebi:57387), C39H64N7O17P3S, charge -4, SMILES CCCCCCCC/C=C\CCCCCCCC(=O)SCCNC(=O)CCNC(=O)[C@H](O)C(C)(C)COP(=O)([O-])OP(=O)([O-])OC[C@H]1O[C@@H](N2C=NC3=C2N=CN=C3N)[C@H](O)[C@@H]1OP(=O)([O-])[O-]
- 1-hexadecanoyl-sn-glycero-3-phosphoethanolamine (MNXM32511; chebi:73004), C21H44NO7P, charge 0, SMILES CCCCCCCCCCCCCCCC(=O)OC[C@@H](O)COP(=O)([O-])OCC[NH3+]
- CoA (MNXM727276; chebi:57287), C21H32N7O16P3S, charge -4, SMILES CC(C)(COP(=O)([O-])OP(=O)([O-])OC[C@H]1O[C@@H](N2C=NC3=C2N=CN=C3N)[C@H](O)[C@@H]1OP(=O)([O-])[O-])[C@@H](O)C(=O)NCCC(=O)NCCS
- 1-hexadecanoyl-2-(9Z-octadecenoyl)-sn-glycero-3-phosphoethanolamine (MNXM734218; chebi:73007), C39H76NO8P, charge 0, SMILES CCCCCCCC/C=C\CCCCCCCC(=O)O[C@H](COC(=O)CCCCCCCCCCCCCCC)COP(=O)([O-])OCC[NH3+]

The same reaction in each source database:
- Rhea 36015: 1-hexadecanoyl-sn-glycero-3-phosphoethanolamine + (9Z)-octadecenoyl-CoA = 1-hexadecanoyl-2-(9Z-octadecenoyl)-sn-glycero-3-phosphoethanolamine + CoA
